Exchange and demand reactions in Pseudomonas putida KT2440
Subsystem of OptFlux repository model PpuMBEL1071, a genome-scale metabolic model of Pseudomonas putida KT2440. It holds 96 reactions.

Boundary reactions, cell, leaves the system: LACxt; C120xt; NACxt; HISxt; NO2xt; ILExt; VNLxt; NTBZxt; URAxt; FORMxt; FRUxt; GSNxt; DAxt; DCxt; URIxt; C080xt; bDGLCxt; HOMOGENxt; VNxt; LYSxt; RIBxt; MALxt; PNTOxt; FERxt; SUCCOAxt; DINxt; KDGxt; GLACxt; PHExt; CITxt; DLYSxt; LEUxt; PIPCxt; GLUxt; GLUCxt; ORNxt; ADNxt; ASPxt; CYSxt; SUCCxt; GLxt; GL3Pxt; GLYxt; a_4HBZxt; RMNxt; CO2xt; VALxt; CMARxt; PHAxt; DHBZxt; PYRxt; DGLUxt; BZxt; PHEACTxt; DTxt; ARGxt; CONOLxt; ACxt; GLNxt; C100xt; MLTxt; FUMxt; AKGxt; ALAxt; METxt; THRxt; CAFFxt; DALAxt; PROxt; TYRxt; CATOLxt; C140xt; DUxt; INSxt; DGxt; SUCxt; PYRDXxt; ASNxt; TAUxt; SERxt; C060xt; MANxt; QTxt; CYTDxt; TRPxt.
Boundary reactions, cell, both ways: O2xt; Cdxt; NH3xt; Naxt; SO4xt; Cuxt; Hxt; Mgxt; GLCxt; PIxt; Kxt.